Pathway figure: Homeostatic control of the complement system and mononuclear phagocytes by sialylation
Paper: Sialylation as a checkpoint for inflammatory and complement-related retinal diseases. Yiduo Min, et al. Front Cell Neurosci. 2025;19(NA). PMC12245909, F1
Text mining of the figure suggests these Homo sapiens genes: GAL, RPE, FH, MB
Text mining of the figure suggests these Mus musculus genes: Gal, Rpe, C3, fh, tm, Mb

Caption: Homeostatic control of the complement system and mononuclear phagocytes by sialylation. (A) Mononuclear phagocytes, such as microglia and invaded macrophages, are activated near drusen in inflammatory retinal diseases [e.g., in age-related macular degeneration (AMD)]. (B) Sialic acid/N-acetylneuraminic acid (Sia /NeuAc) or polysialic acid (polySia) displayed on glycoproteins [e.g., neural cell adhesion molecule (NCAM) and CD59] and glycolipids (e.g., gangliosides) of the intact glycocalyx engage SIGLEC receptors. Inhibitory retinal microglial SIGLECs—SIGLEC-7, −9, and −11 of humans—possess inhibitory signaling ITIM domains. Ligand binding triggers ITIM phosphorylation, enabling recruitment of phosphatases SHP1/2. This phosphatase activity counteracts signaling cascades initiated by ITAM-associated transmembrane molecules (e.g., TYROBP) that transmit inducing signals of the complement factor CR3. Complement factor H (FH) binds to Sia moieties on the intact host cell glycocalyx (e.g., PTX3), thereby inhibiting the initiation of the C3-mediated alternative complement pathway and blocking assembly of the C3 convertase (C3bBb). Thus, FH actively prevents aberrant activation of the alternative complement cascade on healthy sialylated cells. In contrast, desialylated glycomolecules [e.g., Pentraxin-3 (PTX3)] are opsonized by C1, initiating the classical complement cascade and generating the classical C3 convertase (C4b2b), as indicated by the dashed arrow. The classical C3 convertase then cleaves C3 into C3b and C3a. When C3b binds weakly to the altered cells in the absence of FH binding, it can initiate and amplify the alternative complement pathway via C3bBb. FH also binds to mCRP and thereby prevents its potential to recruit C1q to the surface of damaged cells. Binding of FP to desialylated surfaces drives C3b deposition. It stabilizes the formation and activation of the alternative C3bBb, together with the complement activator properdin (C3bBbP). However, soluble polySia has been shown to reduce the activation of the alternative complement pathway via binding to the FP. In summary, loss or reduction of sialylation—due to neuraminidase activity, oxidative damage, or aging—triggers both classical and alternative complement activation, enhancing C3b deposition and the formation of C3 convertases from both pathways. CR3, complement receptor 3; FH, complement factor H; FP, complement factor properdin; GCL, ganglion cell layer; INL, inner nuclear layer; IPL, inner plexiform layer; ITAM, immunoreceptor tyrosine-based activation motif; ITIM, immunoreceptor tyrosine-based inhibition motif; mCRP, monomeric C-reactive protein; NFL, nerve fiber layer; ONL, outer nuclear layer; OPL, outer plexiform layer; RPE, retinal pigment epithelium; SIGLEC, sialic acid-binding immunoglobulin-like lectins. Figure was created using CorelDraw 2019 (Corel Corporation, Ottawa, Canada)
